p38 mapk signaling pathway

Organism: Homo sapiens
Source: BioCarta (as imported by the Pathway Interaction Database) p38mapkpathway

Steps (the source gives no order; links and order are inferred where one step's product is used by another):

Step 1.
Equation: RAC1 -> RAC1 {active}
Catalysed by: RAS (HRAS) {active}
Leads to: step 2, step 3

Step 2.
Equation: MAP3K9 -> MAP3K9 {active}
Catalysed by: RAC1 {active}
Leads to: step 6, step 7

Step 3.
Equation: MEKK1 (MAP3K1) -> MEKK1 (MAP3K1) {active}
Catalysed by: RAC1 {active}
Leads to: step 4

Step 4.
Equation: MKK4 (MAP2K4) -> MKK4 (MAP2K4) {active}
Catalysed by: MEKK1 (MAP3K1) {active}
Leads to: step 12

Step 5.
Equation: MAP3K9 -> MAP3K9 {active}
Catalysed by: cdc42
Leads to: step 6, step 7

Step 6.
Equation: MKK4 (MAP2K4) -> MKK4 (MAP2K4) {active}
Catalysed by: MAP3K9 {active}
Leads to: step 12

Step 7.
Equation: MEK6 (MAP2K6) -> MEK6 (MAP2K6) {active}
Catalysed by: MAP3K9 {active}
Leads to: step 10

Step 8.
Equation: MEK6 (MAP2K6) -> MEK6 (MAP2K6) {active}
Catalysed by: ASK1 (MAP3K5) {active}
Leads to: step 10

Step 9.
Equation: MEK6 (MAP2K6) -> MEK6 (MAP2K6) {active}
Catalysed by: NR2C2 {active}
Leads to: step 10

Step 10.
Equation: p38 (MAPK14) -> p38 (MAPK14) {active} [cytoplasm]
Catalysed by: MEK6 (MAP2K6) {active}
Leads to: step 13, step 11, step 38, step 42, step 40

Step 11.
Equation: p38 (MAPK14) {active} [cytoplasm] -> p38 (MAPK14)
Catalysed by: SB203580
Leads to: step 10, step 12

Step 12.
Equation: p38 (MAPK14) -> p38 (MAPK14) {active} [cytoplasm]
Catalysed by: MKK4 (MAP2K4) {active}
Leads to: step 13, step 11, step 38, step 42, step 40

Step 13. Transport
Equation: p38 (MAPK14) {active} [cytoplasm] -> p38 (MAPK14) {active} [nucleus]
Leads to: step 24, step 26, step 28, step 30, step 32, step 14, step 34, step 36, step 17

Step 14.
Equation: MAPKAPK2 -> MAPKAPK2 {active}
Location: nucleus
Catalysed by: p38 (MAPK14) {active}
Leads to: step 15

Step 15. Transport
Equation: MAPKAPK2 {active} [nucleus] -> MAPKAPK2 {active} [cytoplasm]
Leads to: step 16

Step 16.
Equation: HSP27 (HSPB1) -> HSP27 (HSPB1) {active}
Catalysed by: MAPKAPK2 {active} [cytoplasm]

Step 17.
Equation: RPS6KA5 -> RPS6KA5 {active}
Location: nucleus
Catalysed by: p38 (MAPK14) {active}
Leads to: step 18, step 20, step 22

Step 18.
Equation: HMGN1 -> HMGN1 {active}
Location: nucleus
Catalysed by: RPS6KA5 {active}
Leads to: step 19

Step 19. Gene expression
Activators (+): HMGN1 {active} [nucleus]

Step 20.
Equation: Histone H3 -> Histone H3 {active}
Location: nucleus
Catalysed by: RPS6KA5 {active}
Where:
  Histone H3 = any of H3 histone 3A (H3-3A), H3 Histone 3B (H3-3B)
  Histone H3 {active} = any of H3 histone 3A (H3-3A), H3 Histone 3B (H3-3B)
Leads to: step 21

Step 21. Gene expression
Activators (+): Histone H3 {active} [nucleus]

Step 22.
Equation: CREB (CREB1) -> CREB (CREB1) {active}
Location: nucleus
Catalysed by: RPS6KA5 {active}
Leads to: step 23

Step 23. Gene expression
Activators (+): CREB (CREB1) {active} [nucleus]

Step 24.
Equation: MEF2 -> MEF2 {active}
Location: nucleus
Catalysed by: p38 (MAPK14) {active}
Where:
  MEF2 = any of MEF2 polypeptide C (MEF2C), MEF2 polypeptide B (BORCS8-MEF2B), MEF2 polypeptide D (MEF2D), MEF2 polypeptide A (MEF2A)
  MEF2 {active} = any of MEF2 polypeptide C (MEF2C), MEF2 polypeptide B (BORCS8-MEF2B), MEF2 polypeptide D (MEF2D), MEF2 polypeptide A (MEF2A)
Leads to: step 25

Step 25. Gene expression
Activators (+): MEF2 {active} [nucleus]

Step 26.
Equation: STAT1 -> STAT1 {active}
Location: nucleus
Catalysed by: p38 (MAPK14) {active}
Leads to: step 27

Step 27. Gene expression
Activators (+): STAT1 {active} [nucleus]

Step 28.
Equation: ELK-1 (ELK1) -> ELK-1 (ELK1) {active}
Location: nucleus
Catalysed by: p38 (MAPK14) {active}
Leads to: step 29

Step 29. Gene expression
Activators (+): ELK-1 (ELK1) {active} [nucleus]

Step 30.
Equation: ATF-2 (ATF2) -> ATF-2 (ATF2) {active}
Location: nucleus
Catalysed by: p38 (MAPK14) {active}
Leads to: step 31

Step 31. Gene expression
Activators (+): ATF-2 (ATF2) {active} [nucleus]

Step 32.
Equation: c-MYC -> c-MYC {active}
Location: nucleus
Catalysed by: p38 (MAPK14) {active}
Leads to: step 33

Step 33. Gene expression
Activators (+): c-MYC {active} [nucleus]

Step 34.
Equation: Max -> Max {active}
Location: nucleus
Catalysed by: p38 (MAPK14) {active}
Leads to: step 35

Step 35. Gene expression
Activators (+): Max {active} [nucleus]

Step 36.
Equation: DDIT3 -> DDIT3 {active}
Location: nucleus
Catalysed by: p38 (MAPK14) {active}
Leads to: step 37

Step 37. Gene expression
Activators (+): DDIT3 {active} [nucleus]

Step 38.
Equation: MAPKAPK5 -> MAPKAPK5 {active}
Catalysed by: p38 (MAPK14) {active} [cytoplasm]
Leads to: step 39

Step 39.
Equation: HSP27 (HSPB1) -> HSP27 (HSPB1) {active}
Catalysed by: MAPKAPK5 {active}

Step 40.
Equation: Mnk1 (MKNK1) -> Mnk1 (MKNK1) {active}
Catalysed by: p38 (MAPK14) {active} [cytoplasm]
Leads to: step 41

Step 41. Gene expression
Activators (+): Mnk1 (MKNK1) {active}

Step 42.
Equation: PLA2 (PLA2G1B) -> PLA2 (PLA2G1B) {active}
Catalysed by: p38 (MAPK14) {active} [cytoplasm]

Participating genes (30): ATF2, BORCS8-MEF2B, CDC42, CREB1, DDIT3, ELK1, H3-3A, H3-3B, HMGN1, HRAS, HSPB1, MAP2K4, MAP2K6, MAP3K1, MAP3K5, MAP3K9, MAPK14, MAPKAPK2, MAPKAPK5, MAX, MEF2A, MEF2C, MEF2D, MKNK1, MYC, NR2C2, PLA2G1B, RAC1, RPS6KA5, STAT1